One subsystem of iECO103_1326, a genome-scale metabolic model of Escherichia coli O103:H2 str. 12009: 5 reactions and 2 genes.

- L-tartrate [periplasm] <=> L-tartrate [cytosol]. Tartrate facilitated transport periplasm, no gene assigned. MetaNetX MNXR104724.
- 4-Hydroxyphenylacetate [periplasm] + H+ [periplasm] => 4-Hydroxyphenylacetate [cytosol] + H+ [cytosol]. 4 hydroxyphenylacetate transport in via proton symport periplasm, encoded by hpaX [ECO103_5130]. MetaNetX MNXR95020.
- ATP [cytosol] + L Cystine [periplasm] + H2O [cytosol] => ADP [cytosol] + L Cystine [cytosol] + H+ [cytosol] + Phosphate [cytosol]. L cystine uptake via ABC system periplasm (EC 3.6.3.21), no gene assigned. MetaNetX MNXR97003.
- Aminoimidazole-riboside [periplasm] <=> Aminoimidazole-riboside [cytosol]. Aminoimidazole riboside facilitated transport periplasm, no gene assigned. MetaNetX MNXR95648.
- 2 H+ [periplasm] + Oxaloacetate [periplasm] => 2 H+ [cytosol] + Oxaloacetate [cytosol]. Oxaloacetate transport via proton symport 2 H  periplasm, encoded by dctA [ECO103_4256]. MetaNetX MNXR102101.

Genes: hpaX, dctA

Subsystem: Transport Inner Membrane